Target: RPRD1B
Organism: Homo sapiens
Identifier: Q9NQG5
Protein name: Regulation of nuclear pre-mRNA domain-containing protein 1B

Regulation collected from pathway and interaction resources:
- AURKB (Aurora kinase B) activates RPRD1B [PhosphoSite, SIGNOR; PMID 30518842]
- Signalling regulators without a cited paper, each acts on RPRD1B: MTOR [HPRD, PhosphoSite, iPTMnet, phosphoELM]
- AR (Androgen receptor) regulates transcription of RPRD1B [HTRIdb; PMID 20610535]
- Phosphorylation at Ser145 by AURKB [PhosphoSite, SIGNOR; PMID 30518842]
- Phosphorylation at Ser166 by MTOR [HPRD, PhosphoSite, phosphoELM]
- Binding partners, no direction known: POLR2A [HINT, IntAct, Lit-BM-17; PMID 22264791, 24997600, 33961781, 26186194]; RPAP2 [DIP, HINT, IntAct; PMID 24997600, 33961781]; RPRD1A [DIP, HINT, HuRI, IntAct; PMID 24997600, 33961781]; RPRD1B [DIP, HINT, HuRI, IntAct; PMID 24997600, 32296183]; TUBGCP4 [HPRD, SPIKE; PMID 16189514]

Intercellular roles and location: intracellular